iEKO11_1354: Unassigned
Organism: Escherichia coli KO11FL
27 reactions and 34 genes.

1. Aconitate isomerase (spontaneous) (ACONIs), EC 5.3.3.7
   Trans-Aconitate ⇌ Cis-Aconitate  (cytosol)
   Genes: none (spontaneous)

2. Trans-aconitate methyltransferase (ACONMT), EC 2.1.1.144
   Trans-Aconitate + S-Adenosyl-L-methionine → E-3-carboxy-2-pentenedioate 6-methyl ester + S-Adenosyl-L-homocysteine  (cytosol)
   Genes: EKO11_2297

3. Carbamate kinase (CBMKr), EC 2.7.2.2
   ATP + CO2 + Ammonium ⇌ ADP + Carbamoyl phosphate + 2 H+  (cytosol)
   Genes: EKO11_3326 or EKO11_3522 or EKO11_0857

4. Catalase (CAT), EC 1.11.1.21, 1.11.1.6
   2 Hydrogen peroxide → 2 H2O + O2  (cytosol)
   Genes: EKO11_2043 or EKO11_4369 Closed in the default model.

5. Apolipoprotein N-acyltransferase (phosphatidylethanolamine, periplasm) (ALPATE160pp)
   Applipoprotein + Phosphatidylethanolamine (dihexadecanoyl, n-C16:0) → 2-Acyl-sn-glycero-3-phosphoethanolamine (n-C16:0) + Lipoprotein  (periplasm)
   Genes: EKO11_3209 and EKO11_2098

6. Apolipoprotein N-acyltransferase (phosphatidylglycerol, periplasm) (ALPATG160pp)
   Applipoprotein + Phosphatidylglycerol (dihexadecanoyl, n-C16:0) → 2-Acyl-sn-glycero-3-phosphoglycerol (n-C16:0) + Lipoprotein  (periplasm)
   Genes: EKO11_3209 and EKO11_2098

7. Choline dehydrogenase (CHOLD), EC 1.1.1.1
   Choline + NAD+ → Betaine aldehyde + H+ + NADH  (cytosol)
   Genes: EKO11_3534

8. Betaine-aldehyde dehydrogenase (BETALDHx), EC 1.2.1.8
   Betaine aldehyde + H2O + NAD+ → Glycine betaine + 2 H+ + NADH  (cytosol)
   Genes: EKO11_3533

9. Betaine-aldehyde dehydrogenase (BETALDHy), EC 1.2.1.8
   Betaine aldehyde + H2O + NADP+ → Glycine betaine + 2 H+ + NADPH  (cytosol)
   Genes: EKO11_3533

10. Cyanide sulfurtransferase (CYANST), EC 2.8.1.1
   Hydrogen cyanide + Thiosulfate → H+ + Sulfite + Thiocyanate  (cytosol)
   Genes: EKO11_0319

11. DsbA protein reoxidation reaction (aerobic) (DSBAO1)
   Periplasmic protein disulfide isomerase I (reduced) [periplasm] + Ubiquinone-8 [cytosol] → Periplasmic protein disulfide isomerase I (oxidized) [periplasm] + Ubiquinol-8 [cytosol]
   Genes: EKO11_4504 and EKO11_2671

12. DsbA protein reoxidation reaction (anaerobic) (DSBAO2)
   Periplasmic protein disulfide isomerase I (reduced) [periplasm] + Menaquinone 8 [cytosol] → Periplasmic protein disulfide isomerase I (oxidized) [periplasm] + Menaquinol 8 [cytosol]
   Genes: EKO11_4504 and EKO11_2671

13. DsbC:glutathione thiotransferase (DSBCGT)
   Protein disulfide isomerase II (oxidized) + 2 Reduced glutathione → Protein disulfide isomerase II (reduced) + Oxidized glutathione  (periplasm)
   Genes: EKO11_0838

14. DsbD reductase (DSBDR)
   Fused thiol:disulfide interchange protein (oxidized) + Reduced thioredoxin → Fused thiol:disulfide interchange protein (reduced) + Oxidized thioredoxin  (cytosol)
   Genes: (EKO11_4182 and EKO11_1151) or (EKO11_4182 and EKO11_4576)

15. DsbG:glutathione thiotransferase (DSBGGT)
   Periplasmic disulfide isomerase/thiol-disulphide oxidase (oxidized) + 2 Reduced glutathione → Periplasmic disulfide isomerase/thiol-disulphide oxidase (reduced) + Oxidized glutathione  (periplasm)
   Genes: EKO11_3260

16. Flavodoxin reductase (NADPH) (FLDR2)
   2 Flavodoxin semi oxidized + NADPH → 2 Flavodoxin reduced + H+ + NADP+  (cytosol)
   Genes: (EKO11_3193 and EKO11_4391) or (EKO11_0836 and EKO11_4391)

17. Glutathione peridoxase (GTHPi_copy1), EC 1.11.1.9
   2 Reduced glutathione + Hydrogen peroxide → Oxidized glutathione + 2 H2O  (cytosol)
   Genes: EKO11_2065

18. Glutaredoxin reductase (GRXR), EC 1.8.4.2
   Glutaredoxin (oxidized) + 2 Reduced glutathione → Glutaredoxin (reduced) + Oxidized glutathione  (cytosol)
   Genes: EKO11_2769 or EKO11_0110 or EKO11_2120 or EKO11_2987

19. HCO3 equilibration reaction (HCO3E), EC 4.2.1.1
   CO2 + H2O ⇌ H+ + Bicarbonate  (cytosol)
   Genes: EKO11_3790 or EKO11_3503

20. Oxamate transcarbamoylase (OXAMTC), EC 2.1.3.5
   Oxalureate + Phosphate → Carbamoyl phosphate + Oxamate  (cytosol)

21. Phosphonate hydrogenase (periplasm) (PPTHpp)
   H2O + Phosphonate → Hydrogen + Phosphate  (periplasm)
   Genes: EKO11_3465

22. Selenophosphate synthase (SELNPS), EC 2.7.9.3
   ATP + H2O + Selenide → AMP + Phosphate + Selenophosphate  (cytosol)
   Genes: EKO11_2011

23. Superoxide dismutase (SPODM), EC 1.15.1.1
   2 H+ + 2 Superoxide anion → Hydrogen peroxide + O2  (cytosol)
   Genes: EKO11_4448 or EKO11_2118 Closed in the default model.

24. Superoxide dismutase (SPODMpp), EC 1.15.1.1
   2 H+ + 2 Superoxide anion → Hydrogen peroxide + O2  (periplasm)
   Genes: EKO11_2128 Closed in the default model.

25. Hydrogen peroxide reductase (thioredoxin) (THIORDXi), EC 1.11.1.15, 1.11.1.16
   Hydrogen peroxide + Reduced thioredoxin → 2 H2O + Oxidized thioredoxin  (cytosol)
   Genes: (EKO11_1254 and EKO11_4576) or (EKO11_1254 and EKO11_1151) or EKO11_2065

26. Uricase (URIC), EC 1.7.3.3
   2 H2O + O2 + Urate → Allantoin + CO2 + Hydrogen peroxide  (cytosol)

27. Flavodoxin reductase (NADPH) (FLDR), EC 1.19.1.1
   Flavodoxin (oxidized) - obsolete + H+ + NADPH → Flavodoxin (reduced) - obsolete + NADP+  (cytosol)
   Genes: (EKO11_3193 and EKO11_4391) or (EKO11_0836 and EKO11_4391)

Genes: EKO11_2297, EKO11_3533, EKO11_3326, EKO11_3522, EKO11_0857, EKO11_2043, EKO11_4369, EKO11_3209, EKO11_2098, EKO11_3534, EKO11_0319, EKO11_4504, EKO11_2671, EKO11_0838, EKO11_4182, EKO11_1151, EKO11_4576, EKO11_3260, EKO11_3193, EKO11_4391, EKO11_0836, EKO11_2065, EKO11_2769, EKO11_0110, EKO11_2120, EKO11_2987, EKO11_3790, EKO11_3503, EKO11_3465, EKO11_2011, EKO11_4448, EKO11_2118, EKO11_2128, EKO11_1254